Ganglioside GA1(d20:1(4E))

SwissLipids class SLM:000758355.
Synonyms: beta-D-galactosyl-(1->3)-N-acetyl-beta-D-galactosaminyl-(1->4)-beta-D-galactosyl-(1->4)-beta-D-glucosyl-(1<->1')-ceramide(d20:1(4E))
Parent class: Ganglioside GA1
Formula: C47H83N2O23R
SMILES: O[C@H]1[C@H](O[C@@H](O[C@@H]2[C@H]([C@H](O[C@@H]3[C@H](O)[C@H]([C@H](O[C@@H]4[C@H](O[C@@H](OC[C@@H]([C@@H](/C=C/CCCCCCCCCCCCCCC)O)NC(=O)*)[C@@H]([C@H]4O)O)CO)O[C@@H]3CO)O)O[C@H](CO)[C@@H]2O)NC(C)=O)[C@@H]([C@H]1O)O)CO
ChEBI: CHEBI:141623
Lipid structures in the class: 85